# Flavivirus serine protease NS3 catalytic subunit
KEGG ortholog K25328
Symbol: NS3
EC: 3.4.21.91, 3.6.1.15, 5.6.2.6

[Pathways]
  Viral replication (map03240)
  Virion - Flavivirus and Alphavirus (map03264)

[Functional classification]
  KEGG Orthology (KO) > Brite Hierarchies > Protein families: metabolism > Peptidases and inhibitors
  KEGG Orthology (KO) > Brite Hierarchies > Viral protein families > Viral proteins
  Enzymes > 3. Hydrolases > 3.4  Acting on peptide bonds (peptidases) > 3.4.21  Serine endopeptidases > 3.4.21.91  flavivirin
  Enzymes > 3. Hydrolases > 3.6  Acting on acid anhydrides > 3.6.1  In phosphorus-containing anhydrides > 3.6.1.15  nucleoside-triphosphate phosphatase
  Enzymes > 5. Isomerases > 5.6  Isomerases altering macromolecular conformation > 5.6.2  Enzymes altering nucleic acid conformation > 5.6.2.6  RNA 3'-5' helicase
  Peptidases and inhibitors > Serine peptidases > Family S7: flavivirin family
  Viral proteins > +ssRNA viruses > Flavivirus

[Cross-references]
  GO: 0017111 0034458

[References]
  Shiryaev SA et al. Characterization of the Zika virus two-component NS2B-NS3 protease and structure-assisted identification of allosteric small-molecule antagonists. Antiviral Res 143:218-229 (2017) PMID:28461069
